Organism: Homo sapiens
Source: TRRUST v2
Content: regulatory links found by sentence-based text mining and checked by hand

Activated targets (3):
- CCL19 (C-C motif chemokine ligand 19): PMID 20953353
- CCL21 (C-C motif chemokine ligand 21): PMID 20953353
- PIGR (polymeric immunoglobulin receptor): PMID 15265917

Targets, direction not stated (1):
- CD40 (CD40 molecule): PMID 11027342

Transcription factor: RELB (RELB proto-oncogene, NF-kB subunit)
